N4-{N-acetyl-beta-D-glucosaminyl-(1,2)-alpha-D-mannosyl-(1,3)-[N-acetyl-beta-D-glucosaminyl-(1,2)-alpha-D-mannosyl-(1,6)]-beta-D-mannosyl-(1,4)-N-acetyl-beta-D-glucosaminyl-(1,4)-[alpha-L-fucosyl-(1,6)]-N-acetyl-beta-D-glucosaminyl}asparagine (cpd27629) in ModelSEED biochemistry

formula C60H99N6O41R2, charge 1, mass 1576.0; SMILES *[NH2+][C@@H](CC(=O)N[C@@H]1O[C@H](CO[C@@H]2O[C@@H](C)[C@@H](O)[C@@H](O)[C@@H]2O)[C@@H](O[C@@H]2O[C@H](CO)[C@@H](O[C@@H]3O[C@H](CO[C@H]4O[C@H](CO)[C@@H](O)[C@H](O)[C@@H]4O[C@H]4O[C@H](CO)[C@@H](O)[C@H](O)[C@H]4NC(C)=O)[C@@H](O)[C@H](O[C@H]4O[C@H](CO)[C@@H](O)[C@H](O)[C@@H]4O[C@@H]4O[C@H](CO)[C@@H](O)[C@H](O)[C@H]4NC(C)=O)[C@@H]3O)[C@H](O)[C@H]2NC(C)=O)[C@H](O)[C@H]1NC(C)=O)C(*)=O

Synonyms: Man3FucGlcNAc4-[protein]; N4-N-ACETYL-BETA-D-GLUCOSAMINYL-F6; an N4-{N-acetyl-beta-D-glucosaminyl-(1,2)-alpha-D-mannosyl-(1,3)-[N-acetyl-beta-D-glucosaminyl-(1,2)-alpha-D-mannosyl-(1,6)]-beta-D-mannosyl-(1,4)-N-acetyl-beta-D-glucosaminyl-(1,4)-[alpha-L-fucosyl-(1,6)]-N-acetyl-beta-D-glucosaminyl}-N-Asn-[protein]; an N4-{beta-D-GlcNAc-(1->2)-alpha-D-Man-(1->3)-[beta-D-GlcNAc-(1->2)-alpha-D-Man-(1->6)]-beta-D-Man-(1->4)-beta-D-GlcNAc-(1->4)-[alpha-L-Fuc-(1->6)]-beta-D-GlcNAc}-N-Asn-[protein]

MetaCyc N4-N-ACETYL-BETA-D-GLUCOSAMINYL-F6

Formed in:
- GDP-beta-L-fucose + GnGn-GP <=> GDP + 2 H+ + N4-{N-acetyl-beta-D-glucosaminyl-(1,2)-alpha-D-mannosyl-(1,3)-[N-acetyl-beta-D-glucosaminyl-(1,2)-alpha-D-mannosyl-(1,6)]-beta-D-mannosyl-(1,4)-N-acetyl-beta-D-glucosaminyl-(1,4)-[alpha-L-fucosyl-(1,6)]-N-acetyl-beta-D-glucosaminyl}asparagine (rxn17611, EC 2.4.1.68)
- GDP-beta-L-fucose + 2-2-N-linked-Glycan <=> GDP + H+ + N4-{N-acetyl-beta-D-glucosaminyl-(1,2)-alpha-D-mannosyl-(1,3)-[N-acetyl-beta-D-glucosaminyl-(1,2)-alpha-D-mannosyl-(1,6)]-beta-D-mannosyl-(1,4)-N-acetyl-beta-D-glucosaminyl-(1,4)-[alpha-L-fucosyl-(1,6)]-N-acetyl-beta-D-glucosaminyl}asparagine (rxn42886, EC 2.4.1.68)